# CDC42BPA
Type: protein
Organism: Homo sapiens
Identifier: Q5VT25
Protein name: Serine/threonine-protein kinase MRCK alpha

Targets:
- CDC42BPA up-regulates the activity of CDC42BPA by phosphorylation at Ser234, Thr240, Thr403. PMID 11283256
- CDC42BPA up-regulates the activity of LIMK1 by phosphorylation at Thr508. PMID 11340065
- CDC42BPA up-regulates the activity of LIMK2 by phosphorylation at Thr505. PMID 11340065
- CDC42BPA up-regulates the activity of MYL2 by phosphorylation at Ser19. PMID 9418861
- CDC42BPA up-regulates MYL9 by phosphorylation at Thr19, Ser20. PMID 19851336
- CDC42BPA down-regulates the activity of PPP1R12C by phosphorylation at Thr560. PMID 11399775